Organism: Escherichia coli K-12

Components:
1. pspB (Phage shock protein B, UniProt P0AFM9)
2. pspC (Phage shock protein C, UniProt P0AFN2)

Evidence: physical interaction evidence used in manual assertion (ECO:0000353); intact:EBI-25641297
References: PMID 27297125, PMID 29906279

Complex: PspBC inner membrane stress response complex
Complex Portal accession: CPX-5892
Also called: Membrane stress sensor complex; IM-sensing complex

Stress-responsive regulatory switch, which responds to membrane stresses, such as the mislocalisation of proteins to the inner membrane. Stress-induced alteration in its properties appears to lead to recruitment of pspA (P0AFM6), enabling at least a partial release of pspA from pspF (P37344) in the pspAF transcription regulation complex (CPX-5745). This allows transcription of the Psp membrane-stabilizing system through binding of pspF to the sigma factor rpoN (P24255).

Gene Ontology: plasma membrane (GO:0005886); regulation of cellular response to stress (GO:0080135)